MNXR169613: reaction in the MetaNetX namespace

Reaction: reduced [NADPH--hemoprotein reductase] + (7Z,10Z,13Z,16Z,19Z)-docosapentaenoate + O2 = oxidized [NADPH--hemoprotein reductase] + 16,17-epoxy-(7Z,10Z,13Z,19Z)-docosatetraenoate + H2O
Not balanced or not checked.

The same reaction in each source database:
- Rhea 51100: (7Z,10Z,13Z,16Z,19Z)-docosapentaenoate + reduced [NADPH--hemoprotein reductase] + O2 = 16,17-epoxy-(7Z,10Z,13Z,19Z)-docosatetraenoate + oxidized [NADPH--hemoprotein reductase] + H2O + H(+)
